# TPH1+SLC18A1
Organism: Homo sapiens

Receptors in cell-cell communication lists:
1. HTR1A (5-hydroxytryptamine receptor 1A): listed by CellChatDB v2; 5-HT signalling; non-protein signaling; PMID 23328530
2. HTR1B (5-hydroxytryptamine receptor 1B): listed by CellChatDB v2; 5-HT signalling; non-protein signaling; PMID 23328530
3. HTR1D (5-hydroxytryptamine receptor 1D): listed by CellChatDB v2; 5-HT signalling; non-protein signaling; PMID 23328530
4. HTR1E (5-hydroxytryptamine receptor 1E): listed by CellChatDB v2; 5-HT signalling; non-protein signaling; PMID 23328530
5. HTR1F (5-hydroxytryptamine receptor 1F): listed by CellChatDB v2; 5-HT signalling; non-protein signaling; PMID 23328530
6. HTR2A (5-hydroxytryptamine receptor 2A): listed by CellChatDB v2; 5-HT signalling; non-protein signaling; PMID 23328530
7. HTR2B (5-hydroxytryptamine receptor 2B): listed by CellChatDB v2; 5-HT signalling; non-protein signaling; PMID 23328530
8. HTR2C (5-hydroxytryptamine receptor 2C): listed by CellChatDB v2; 5-HT signalling; non-protein signaling; PMID 23328530
9. HTR3A+HTR3B+HTR3C+HTR3D+HTR3E: listed by CellChatDB v2; 5-HT signalling; non-protein signaling; PMID 23328530
10. HTR4 (5-hydroxytryptamine receptor 4): listed by CellChatDB v2; 5-HT signalling; non-protein signaling; PMID 23328530
11. HTR5A (5-hydroxytryptamine receptor 5A): listed by CellChatDB v2; 5-HT signalling; non-protein signaling; PMID 23328530
12. HTR6 (5-hydroxytryptamine receptor 6): listed by CellChatDB v2; 5-HT signalling; non-protein signaling; PMID 23328530
13. HTR7 (5-hydroxytryptamine receptor 7): listed by CellChatDB v2; 5-HT signalling; non-protein signaling; PMID 23328530